Regulation of DNPNB enzyme clustering and purinosome assembly-disassembly under the control of regulatory proteins and signaling pathways
A journey into the regulatory secrets of the de novo purine nucleotide biosynthesis. Nour Ayoub, et al. Front Pharmacol. 2024;15(NA). PMC10912719, F7

Overview of the regulation of DNPNB enzyme clustering and purinosome assembly-disassembly under the control of regulatory proteins and signaling pathways. Each circle corresponds to one step of the DNPNB pathway: same color code and numbering as in Table 1. The green filaments represent microtubules. The figure was created with Biorender.com. AMPK, AMP-activated protein kinase; CK2, casein kinase 2; PDK1, 3-phosphoinositide-dependent kinase-1; PI3K, phosphatidylinositol 3-kinase; PI-2P, phosphatidylinositol (4,5)-bisphosphate; PI-3P, phosphatidylinositol (3,4,5)-trisphosphate; PKC, protein kinase C; S6K, p70 ribosomal S6 kinase

Candidate Homo sapiens genes, from OCR of the figure and alias matching: PAICS, ATIC, ADSL, PDK1
